# Belladine
KEGG compound C08518

Properties
- Formula: C19H25NO3
- Exact mass: 315.1834
- Mol weight: 315.41

Cross-references
- CAS: 501-06-4
- PubChem: 10711
- ChEBI: 3005
- KNApSAcK: C00001562
- J-GLOBAL: J11.670J
